MNXR185907: 4alpha-hydroxymethyl-5alpha-cholesta-8,24-dien-3beta-ol dehydrogenase

Reaction: 2 FERRICYTOCHROME-B5 (MNXM726595) + 4alpha-formylzymosterol (MNXM739479) + 2 H2O (WATER) = 2 FERROCYTOCHROME-B5 (MNXM726613) + O2 (MNXM735438) + 4alpha-hydroxymethylzymosterol (MNXM741158)
Not balanced or not checked.

The same reaction in each source database:
- ModelSEED rxn44733 (4alpha-hydroxymethyl-5alpha-cholesta-8,24-dien-3beta-ol dehydrogenase): O2 + 2 H+ + 4alpha-hydroxymethyl-5alpha-cholesta-8,24-dien-3beta-ol + 2 FERROCYTOCHROME-B5 = 2 H2O + 4alpha-formyl-5alpha-cholesta-8,24-dien-3beta-ol + 2 FERRICYTOCHROME-B5
